Drug: Oxiconazole (INN)
KEGG drug D08313

Properties:
- Formula: C18H13Cl4N3O
- Exact mass: 426.9813
- Mol weight: 429.12

Efficacy:
- Antifungal, Ergosterol biosynthesis inhibitor

Targets:
- sterol 14alpha-demethylase

Pathways of the targets:
- Steroid biosynthesis (ko00100)

Class:
- Antifungal
- DG01883  Imidazole antifungal

Classification:
- Anatomical Therapeutic Chemical (ATC) classification > D DERMATOLOGICALS > D01 ANTIFUNGALS FOR DERMATOLOGICAL USE > D01A ANTIFUNGALS FOR TOPICAL USE > D01AC Imidazole and triazole derivatives > D01AC11 Oxiconazole
- Anatomical Therapeutic Chemical (ATC) classification > G GENITO URINARY SYSTEM AND SEX HORMONES > G01 GYNECOLOGICAL ANTIINFECTIVES AND ANTISEPTICS > G01A ANTIINFECTIVES AND ANTISEPTICS, EXCL. COMBINATIONS WITH CORTICOSTEROIDS > G01AF Imidazole derivatives > G01AF17 Oxiconazole
- Risk category of Japanese OTC drugs > First-class OTC drugs > Inorganic and organic chemicals > Oxiconazole
- Risk category of Japanese OTC drugs > Second-class OTC drugs > Inorganic and organic chemicals > Oxiconazole
- Drug groups > Antifungal > DG01883  Imidazole antifungal > DG00367  Oxiconazole
- Antimicrobials > Antifungals > Ergosterol biosynthesis inhibitor > Imidazole

Comment:
- Imidazole derivative
- Same as: C08074
- ATC code: D01AC11 G01AF17
- Chemical structure group: DG00367
- Product (DG00367): D00885<JP/US>

Cross-references:
- CAS: 64211-45-6
- PubChem: 96025000
- LigandBox: D08313
- NIKKAJI: J19.579K
